[alpha-D,D-Hep-(1->3)]2-alpha-D-Glu-(1->3)-[alpha-D-Glu-(1->6)]3-alpha-D,D-Hep-(1->3)-beta-L-Fuc-(1->3)-alpha-D-GlcNAc-diphospho-ditrans,octacis-undecaprenol (cpd47287) in ModelSEED biochemistry

formula C114H189NO54P2, charge -2, mass 2499.669; SMILES CC(=O)N[C@H]1[C@@H](OP(=O)([O-])OP(=O)([O-])OC/C=C(/C)CC/C=C(/C)CC/C=C(/C)CC/C=C(/C)CC/C=C(/C)CC/C=C(/C)CC/C=C(/C)CC/C=C(/C)CC/C=C(\C)CC/C=C(\C)CCC=C(C)C)O[C@H](CO)[C@@H](O)[C@@H]1O[C@H]1O[C@@H](C)[C@@H](O)[C@@H](O[C@H]2O[C@H]([C@@H](CO)O[C@H]3O[C@H](CO[C@H]4O[C@H](CO[C@H]5O[C@H](CO)[C@@H](O)[C@H](O[C@H]6O[C@H](CO)[C@@H](O)[C@H](O[C@H]7O[C@H]([C@H](O)CO)[C@@H](O)[C@H](O[C@H]8O[C@H]([C@H](O)CO)[C@@H](O)[C@H](O)[C@@H]8O)[C@@H]7O)[C@H]6O)[C@H]5O)[C@@H](O)[C@H](O)[C@H]4O)[C@@H](O)[C@H](O)[C@H]3O)[C@@H](O)[C@H](O)[C@@H]2O)[C@@H]1O; InChIKey ISWRKPPEVDKSER-CCAZMQTJSA-L

MetaCyc CPD2DNV-30

Formed in:
- ADP-D-glycero-D-manno-heptose + alpha-D,D-Hep-(1->3)-alpha-D-Glu-(1->3)-[alpha-D-Glu-(1->6)]3-alpha-D,D-Hep-(1->3)-beta-L-Fuc-(1->3)-alpha-D-GlcNAc-diphospho-ditrans,octacis-undecaprenol <=> ADP + H+ + [alpha-D,D-Hep-(1->3)]2-alpha-D-Glu-(1->3)-[alpha-D-Glu-(1->6)]3-alpha-D,D-Hep-(1->3)-beta-L-Fuc-(1->3)-alpha-D-GlcNAc-diphospho-ditrans,octacis-undecaprenol (rxn59532)
Consumed in:
- ADP-D-glycero-D-manno-heptose + [alpha-D,D-Hep-(1->3)]2-alpha-D-Glu-(1->3)-[alpha-D-Glu-(1->6)]3-alpha-D,D-Hep-(1->3)-beta-L-Fuc-(1->3)-alpha-D-GlcNAc-diphospho-ditrans,octacis-undecaprenol <=> ADP + H+ + [alpha-D,D-Hep-(1->3)]3-alpha-D-Glu-(1->3)-[alpha-D-Glu-(1->6)]3-alpha-D,D-Hep-(1->3)-beta-L-Fuc-(1->3)-alpha-D-GlcNAc-diphospho-ditrans,octacis-undecaprenol (rxn60295)